A KEGG ortholog group

Functional classification:
* KEGG Orthology (KO) > Brite Hierarchies > Protein families: genetic information processing > Transcription factors
* Transcription factors > Eukaryotic type > Other transcription factors > GRAS

The ortholog described above: protein nodulation signaling pathway 2
KEGG ortholog K27745
Symbol: NSP2

Genes in model organisms:
* Arabidopsis thaliana (thale cress): AT4G08250
* Oryza sativa japonica (Japanese rice): 107276070, 9268651

References:
* Smit P et al. NSP1 of the GRAS protein family is essential for rhizobial Nod factor-induced transcription. Science 308:1789-91 (2005) PMID:15961669
* Yokota K et al. Function of GRAS proteins in root nodule symbiosis is retained in homologs of a non-legume, rice. Plant Cell Physiol 51:1436-42 (2010) PMID:20719766
* Yu N et al. A DELLA protein complex controls the arbuscular mycorrhizal symbiosis in plants. Cell Res 24:130-3 (2014) PMID:24343576
* Cenci A and Rouard M. Evolutionary Analyses of GRAS Transcription Factors in Angiosperms. Front Plant Sci 8:273 (2017) PMID:28303145
